generic udp-polysaccharide (cpd16667) in ModelSEED biochemistry

formula C7H11N2O5, charge -1, mass 203.0

Formed in:
- 1.67 UDP-glucose + 1.66 GDP-mannose + 1.67 dTDP-rhamnose <=> 0.67 UDP + 1.66 GDP + 1.67 dTDP + generic udp-polysaccharide (rxn12335)
Consumed in:
- kdo2-lipid a + generic udp-polysaccharide <=> UDP + 3.005 LPS (rxn12305)
- generic udp-polysaccharide <=> UDP + 0.8 generic free polysaccharide (mass) (rxn12340)